Molybdopterin biosynthesis in Escherichia coli O157:H7

Class: Cofactor biosynthesis

Member: GTP 3',8-cyclase, gene moaA (Z1000), UniProt P65383, EC 4.1.99.22
  GTP + AH2 + S-adenosyl-L-methionine = (8S)-3',8-cyclo-7,8-dihydroguanosine 5'-triphosphate + 5'-deoxyadenosine + L-methionine + A + H(+) [RHEA:49576]
  Cofactors: [4Fe-4S] cluster
  Evidence for the pathway: by sequence model
Member: Molybdenum cofactor biosynthesis protein B, gene moaB (Z1001), UniProt P0AF00
  Function: May be involved in the biosynthesis of molybdopterin. Can bind GTP and has low GTPase activity. Can bind MPT, but has no MPT adenylyl transferase activity.
Member: Cyclic pyranopterin monophosphate synthase, gene moaC (Z1002), UniProt P0A740, EC 4.6.1.17
  (8S)-3',8-cyclo-7,8-dihydroguanosine 5'-triphosphate = cyclic pyranopterin phosphate + diphosphate [RHEA:49580]
  Function: Catalyzes the conversion of (8S)-3',8-cyclo-7,8-dihydroguanosine 5'-triphosphate to cyclic pyranopterin monophosphate (cPMP).
  Evidence for the pathway: by sequence model
Member: Molybdopterin adenylyltransferase, gene mog (Z0009), UniProt P0AF04, EC 2.7.7.75
  molybdopterin + ATP + H(+) = adenylyl-molybdopterin + diphosphate [RHEA:31331]
